PXYLP1 (Homo sapiens): relations recorded in HumanCyc
These relations were computed from reaction records, so a cited paper may support only one of the underlying steps.

PXYLP1 catalyses a step that precedes the step catalysed by SULT1C3; SULT1E1.
PXYLP1 controls consumption of phosphate monoester.
PXYLP1 controls production of alcohol.